Possible Homo sapiens genes, matched automatically to the figure's text: KRAS, HRAS, NRAS, MAP2K7, MAP2K1, MAP2K2, EPHB2, MAPK1, MAPK3, ATP8A2, CHEK1, AURKB, MYC, SGPL1, NDUFAB1, CPAT1, ADCY1, ADCY2, ADCY3, ADCY4, ADCY5, ADCY6, ADCY7, ADCY8, ADCY9, ADCY10, TP53, CASP8

Caption: A schematical diagram summarizes the molecular consequences of the association between Aurora kinase B and HPVE6 to cellular events, and treatment of AZD1152 can disrupt the oncogenic event mediated by the AurB-HPVE6 complex. (A). Aurora kinase B (AurB) is a kinase with its ATP acceptor site located at amino acid residue 120. Phosphorylation of AurB at amino acid residue threonine (T) 232 and/or T331 increases its kinase activity. AurB is also phosphorylated by Chk1 at T331. HPVE6 and AurB, independently, favor phosphorylation histone H3 at position serine (S) 28. AurB activates transcription factors specific to protein 1 (Sp1) and C-myc, which in turn leads to increased expression (indicated by the solid red arrow) of human telomerase reverse transcriptase (hTERT). E6 also has a role in increasing the hTERT protein level. While increased hTERT protein resulted in increased cell proliferation, hTERT also inhibited the Ras/MEK/ERK axis. (B). HPVE6 binds to AurB at the C-terminal end of E6 (residues 140 to 150). This interaction may result in altered protein conformation of Aur. This, in turn, results in the distortion of the ATP binding site within AurB. However, the phospho-status of AurB at T232 remains unaffected. In addition, the association between AurB and HPVE6 did not disrupt the ability of AurB to increase hTERT protein level and its telomerase activity, as well as the post-translational modification of histone H3: acetylation of histone H3 at residue lysine (K) 9 and phosphorylation of histone H3 at residues S10 and S28. In addition, the hindrance effect of hTERT on Ras/MEK/ERK expression is also overridden by the AurB-E6 complex, leading to increased expression of this key oncogenic signaling pathway. As the lesion progresses, the level of E6 protein increases. This will also increase the AurB protein level and activity, leading to cell immortalization, proliferation, and survival, with dysregulated cell division and formation of the eventual carcinoma. (C). Treatment with AZD1152, a potent and specific Aurora kinase B inhibitor, suppresses AurB activity and activates the apoptotic pathway. The treatment also can reduce hTERT protein level and its telomerase activity, halting HPV-mediated carcinogenesis, albeit the inhibitory effect occurs in a non-HPV-specific manner (indicated by dashed red arrows).
Paper: Interaction between Human Papillomavirus-Encoded E6 Protein and AurB Induces Cell Immortalization and Proliferation—A Potential Target of Intervention. Siaw Shi Boon, et al. Cancers (Basel). 2023 May;15(9). PMC10177266, F6
Pathway figure: Schematical diagram summarizes the molecular consequences of the association between Aurora kinase B and HPVE6 to cellular events, and treatment of AZD1152 can disrupt the oncogenic event mediated by the AurB-HPVE6 complex
